Cobalt-precorrin 7 (cpd14961) in ModelSEED biochemistry

formula C44H50CoN4O14, charge -6, mass 961.0; SMILES CC1=C(CCC(=O)[O-])C2=[N+]3C1(C)CC1=C(CCC(=O)[O-])[C@](C)(CC(=O)[O-])C4=[N+]1[Co-2]31[N]3C(=C4)[C@@H](CCC(=O)[O-])[C@](C)(CC(=O)[O-])[C@]3(C)[C@H]3[C@H](CC(=O)[O-])[C@@](C)(CCC(=O)[O-])C(=[N+]31)C2C; InChIKey JSYWAPXGABBTSE-LBSHSCIKSA-G

Synonyms: Co-precorrin-7; cobalt-precorrin-7; cobalt-precorrin-7 heptaanion

KEGG C16244; MetaCyc CPD-9048; ChEBI 70791; BiGG codscl7

Formed in:
- S-Adenosyl-L-methionine + Cobalt-precorrin 6B <=> CO2 + S-Adenosyl-homocysteine + H+ + Cobalt-precorrin 7 (rxn39859, EC 2.1.1.196)
- S-Adenosyl-L-methionine + Co-precorrin-6B <=> CO2 + S-Adenosyl-homocysteine + Cobalt-precorrin 7 (rxn50463)
Consumed in:
- S-Adenosyl-homocysteine + H+ + Cobalt-precorrin 7 => S-Adenosyl-L-methionine + Cobalt-precorrin 6B (rxn07588, EC 2.1.1.-, 2.1.1.132)
- S-Adenosyl-L-methionine + Cobalt-precorrin 7 => CO2 + S-Adenosyl-homocysteine + Cobalt-precorrin 8 (rxn07589, EC 2.1.1.196)
- S-Adenosyl-L-methionine + Cobalt-precorrin 7 => CO2 + S-Adenosyl-homocysteine + H+ + cobalt-precorrin-8x (rxn25131, EC 2.1.1.196)
- S-Adenosyl-L-methionine + Cobalt-precorrin 7 <=> S-Adenosyl-homocysteine + Cobalt-precorrin 8 (rxn39860, EC 2.1.1.289)
- S-Adenosyl-L-methionine + Cobalt-precorrin 7 <=> S-Adenosyl-homocysteine + H+ + cobalt-precorrin-8x (rxn46637, EC 2.1.1.289)